Curated chemical-gene interactions, Comparative Toxicogenomics Database
Organism: Pediculus humanus

The compound results in decreased activity of protein:
- ACHE (PMID 17294923)

Compound: fenitrooxone (MeSH C007711)
